One subsystem of Szappanos2011_GeneticInteractionNetwork_YeastMetabolism (BioModels MODEL1107190000), a genome-scale metabolic model of Saccharomyces cerevisiae: 10 reactions and 10 genes.

- 2 Hydroxybutyrate [extra_organism] + H [extra_organism] <-> 2 Hydroxybutyrate [cytosol] + H [cytosol]. 2 hydroxybutyrate cotransport with proton, no gene assigned.
- 2 Hydroxybutyrate + NAD+ <-> 2 Oxobutanoate + H + Nicotinamide adenine dinucleotide reduced in the cytosol. 2 HydroxybutyrateNAD oxidoreductase (EC 1.1.1.27), no gene assigned.
- ATP + H + Sulfate -> Adenosine 5 phosphosulfate + Diphosphate in the cytosol. sulfate adenylyltransferase (EC 2.7.7.4), encoded by MET3 [YJR010W].
- Adenosine 5 phosphosulfate + ATP -> ADP + H + 3 Phosphoadenylyl sulfate in the cytosol. adenylyl sulfate kinase (EC 2.7.1.25), encoded by MET14 [YKL001C].
- 3 Phosphoadenylyl sulfate + Reduced thioredoxin -> 2 H + Adenosine 3 5 bisphosphate + Sulfite + Oxidized thioredoxin in the cytosol. phosphoadenylyl sulfate reductase thioredoxin (EC 1.8.4.8), encoded by (MET16 [YPR167C] and TRX1 [YLR043C]) or (MET16 [YPR167C] and TRX2 [YGR209C]).
- H2O + Adenosine 3 5 bisphosphate -> AMP + Phosphate in the cytosol. 3 5 bisphosphate nucleotidase (EC 3.1.3.7), encoded by MET22 [YOL064C].
- 3 H2O + Hydrogen sulfide + 3 NADP+ <-> 5 H + 3 Nicotinamide adenine dinucleotide phosphate reduced + Sulfite in the cytosol. sulfite reductase NADPH2 (EC 1.8.2.2), encoded by MET10 [YFR030W] or MET5 [YJR137C].
- ADP + H + Sulfate <-> Adenosine 5 phosphosulfate + Phosphate in the cytosol. sulfate adenylyltransferase ADP (EC 2.7.7.5), encoded by APA1 [YCL050C].
- Acetyl CoA + L Serine -> O Acetyl L serine + CoA in the cytosol. serine O acetyltransferase irreversible (EC 2.3.1.30), no gene assigned.
- O Acetyl L serine + Hydrogen sulfide -> Acetate + L Cysteine + H in the cytosol. cysteine synthase (EC 2.5.1.47, 2.5.1.65), encoded by MCY1 [YGR012W].

Subsystem: Cysteine Metabolism